Caseins (cpd26680) in ModelSEED biochemistry

formula C4H5N2O3R4, charge 1; SMILES *[NH2+][C@@H](*)C(=O)N[C@@H](*)C(=O)O*

Synonyms: Brachyurin-Substrates; Calpain-1-Substrates; Calpain-2-Substrates; Calpain-3-Substrates; Caspase-10-Substrates; Caspase-2-Substrates; Caspase-3-Substrates; Caspase-4-Substrates

MetaCyc Brachyurin-Substrates, Calpain-1-Substrates, Calpain-2-Substrates

Formed in:
- H2O + ATP + General-Protein-Substrates <=> ADP + Phosphate + H+ + Caseins (rxn45423, EC 5.6.1.i)
- H2O [inside] + ATP [inside] + H+ [outside] + Caseins [inside] => ADP [inside] + Phosphate [inside] + 2 H+ [inside] + Caseins [outside] (rxn59258)
- H2O + ATP + a protein aggregate <=> ADP + Phosphate + H+ + Caseins (rxn60068)
Consumed in:
- H2O + Caseins <=> Peptides (rxn18078, EC 3.4.21.101)
- H2O + Caseins <=> 2 Peptides (rxn18139, EC 3.4.23.4)
- H2O + Caseins <=> H+ + 2 Peptides-holder (rxn41306, EC 3.4.21.101, 3.4.21.32)
- H2O + ATP + Caseins <=> ADP + Phosphate + H+ + General-Protein-Substrates (rxn44404, EC 5.6.1.a, 5.6.1.b)